Chorismate biosynthesis in Helicobacter hepaticus (strain ATCC 51449 / 3B1)

Class: Metabolic intermediate biosynthesis

Sub-pathway: chorismate from D-erythrose 4-phosphate and phosphoenolpyruvate
Step 2 of 7: 3-dehydroquinate synthase, gene aroB (HH_0882), UniProt Q7VHT1, EC 4.2.3.4
  7-phospho-2-dehydro-3-deoxy-D-arabino-heptonate = 3-dehydroquinate + phosphate [RHEA:21968]
  Cofactors: NAD(+), Co(2+), Zn(2+)
  Location: Cytoplasm
  Evidence for the pathway: by sequence model
Step 3 of 7: 3-dehydroquinate dehydratase, gene aroQ (HH_0945), UniProt Q7VHM1, EC 4.2.1.10
  3-dehydroquinate = 3-dehydroshikimate + H2O [RHEA:21096]
  Evidence for the pathway: by sequence model
Step 4 of 7: Shikimate dehydrogenase (NADP(+)), gene aroE (HH_1247), UniProt Q7VGS3, EC 1.1.1.25
  shikimate + NADP(+) = 3-dehydroshikimate + NADPH + H(+) [RHEA:17737]
  Function: Involved in the biosynthesis of the chorismate, which leads to the biosynthesis of aromatic amino acids. Catalyzes the reversible NADPH linked reduction of 3-dehydroshikimate (DHSA) to yield shikimate (SA).
  Evidence for the pathway: by sequence model
Step 5 of 7: Shikimate kinase, gene aroK (HH_0628), UniProt Q7VIH7, EC 2.7.1.71
  shikimate + ATP = 3-phosphoshikimate + ADP + H(+) [RHEA:13121]
  Location: Cytoplasm
  Evidence for the pathway: by sequence model
Step 6 of 7: 3-phosphoshikimate 1-carboxyvinyltransferase, gene aroA (HH_0139), UniProt Q7VJV4, EC 2.5.1.19
  3-phosphoshikimate + phosphoenolpyruvate => 5-O-(1-carboxyvinyl)-3-phosphoshikimate + phosphate [RHEA:21256]
  Location: Cytoplasm
  Evidence for the pathway: by sequence model
Step 7 of 7: Chorismate synthase, gene aroC (HH_0700), UniProt Q7VIA8, EC 4.2.3.5
  5-O-(1-carboxyvinyl)-3-phosphoshikimate = chorismate + phosphate [RHEA:21020]
  Cofactors: FMNH2
  Function: Catalyzes the anti-1,4-elimination of the C-3 phosphate and the C-6 proR hydrogen from 5-enolpyruvylshikimate-3-phosphate (EPSP) to yield chorismate, which is the branch point compound that serves as the starting substrate for the three terminal pathways of aromatic amino acid biosynthesis. This reaction introduces a second double bond into the aromatic ring system.
  Evidence for the pathway: by sequence model
